F2rl3 (MGI:MGI:1298207)
GO-CAM causal activity model. Organism: Mus musculus.
Gene products: F2rl3

Activities:
1. activity of F2rl3 [PMID 28032533]
   is causally upstream of or within platelet aggregation [PMID 28032533]